SHARPIN: innate immunity interactions
Curated in InnateDB. Organism: Homo sapiens.

- Complex of 3 interactors (physical association). anti tag coimmunoprecipitation, epithelial cell, embryonic kidney cell line, PMID 21709223
- IKBKG interacts with SHARPIN (physical association). anti tag coimmunoprecipitation, epithelial cell, embryonic kidney cell line, PMID 21709223; affinity chromatography technology, PMID 21709223; affinity chromatography technology, PMID 23032186; anti bait coimmunoprecipitation, PMID 23032186; affinity chromatography technology, PMID 23986494; anti bait coimmunoprecipitation, PMID 21455180